A KEGG ortholog group

[Functional classification]
- KEGG Orthology (KO) > Brite Hierarchies > Protein families: genetic information processing > Spliceosome
- Spliceosome > Other splicing related proteins > Proteins involved in snRNP biogenesis > Other proteins involved in snRNP biogenesis

This ortholog is coilin.
KEGG ortholog K13150
Symbol: COIL, CLN80

[Genes in model organisms]
- Homo sapiens (human): COIL
- Mus musculus (house mouse): Coil
- Arabidopsis thaliana (thale cress): AT1G13030
- Rattus norvegicus (rat): Coil
- Danio rerio (zebrafish): coil
- Oryza sativa japonica (Japanese rice): 4352003

[References]
- Carmo-Fonseca M et al. Assembly of snRNP-containing coiled bodies is regulated in interphase and mitosis--evidence that the coiled body is a kinetic nuclear structure. J Cell Biol 120:841-52 (1993) PMID:7679389
